MetaCyc pathway: canthaxanthin biosynthesis

9 reactions in ModelSEED biochemistry, ordered through shared intermediates.

1. rxn24675 | RXN-8192.c | 2 H2O + beta-Carotene <=> 4 H+ + 4,4'-dihydro-beta,beta-carotene
2. rxn24676 | RXN-8193.c | 4,4'-dihydro-beta,beta-carotene => 4 H+ + 3,4,3',4'-tetradehydroisozeaxanthin
3. rxn24679 | RXN-8196.c | 3,4,3',4'-tetradehydroisozeaxanthin <=> Canthaxanthin | dG'0 0.0 +/- 0.0 kcal/mol (eQuilibrator)
4. rxn24677 | RXN-8194.c | beta-Carotene => 4 H+ + 3,4,3',4'-tetradehydro-beta,beta-carotene
5. rxn24678 | RXN-8195.c | 2 H2O + 3,4,3',4'-tetradehydro-beta,beta-carotene => 4 H+ + 3,4,3',4'-tetradehydroisozeaxanthin
6. rxn43992 | unnamed reaction | 2 H2O + beta-Carotene + 2 Acceptor <=> 4,4'-dihydro-beta,beta-carotene + 2 Donor-H2
7. rxn42340 | unnamed reaction | 2 Acceptor + 4,4'-dihydro-beta,beta-carotene <=> 3,4,3',4'-tetradehydroisozeaxanthin + 2 Donor-H2
8. rxn48467 | unnamed reaction | beta-Carotene + 2 Acceptor <=> 3,4,3',4'-tetradehydro-beta,beta-carotene + 2 Donor-H2
9. rxn44681 | unnamed reaction | 2 H2O + 2 Acceptor + 3,4,3',4'-tetradehydro-beta,beta-carotene <=> 3,4,3',4'-tetradehydroisozeaxanthin + 2 Donor-H2

Classes: C40 Carotenoid Biosynthesis; Tetraterpenoid Biosynthesis; Carotenoid Biosynthesis; Terpenoid Biosynthesis; Secondary Metabolite Biosynthesis